NUDT2 (Homo sapiens): relations recorded in KEGG
These relations were computed from reaction records, so a cited paper may support only one of the underlying steps.

NUDT2 catalyses a step that precedes the step catalysed by ACSL4 [PMID 7767787, 9479504, 15292367]; ACSM5; ACSS2; ADPGK; ASNS; ASS1; CARNS1; DPAGT1; FBP1; HLCS; LIPT1; NADK [PMID 7767787, 9479504]; NADSYN1; NNT; PFKP; PPCS; SEPHS1; SLC27A5.